Pathway figure: Integrated model of potential mechanisms of HIV transcription and latency modulation by Beta-catenin
Paper: β-catenin regulates HIV latency and modulates HIV reactivation. Hannah J. Barbian, et al. PLoS Pathog. 2022 Mar;18(3):e1010354. PMC8939789, F7
Automatic matches of the figure's words to Homo sapiens gene names (unchecked): CD4, CTNNB1, SMAR
Automatic matches of the figure's words to Mus musculus gene names (unchecked): Cd4, Myc, Ctnnb1

Caption: Schematic demonstrating multiple potential mechanisms by which β-catenin may modulate HIV transcription and latency, based on integrated findings from previous studies and data presented here. (1) β-catenin and TCF-4 form a complex with nuclear matrix-associated protein SMAR1 at the HIV LTR just upstream of the transcriptional start site and Sp-1, NFκB, and AP-1 binding sites. This complex pulls the HIV LTR towards the nuclear matrix, occluding access of RNA polymerase []. (2) β-catenin positively regulates levels of TCF-4, which has been shown to block binding and transcriptional regulation of NFκB at the HIV LTR []. (3) β-catenin further regulates c-Myc levels, which recruit HDAC enzymes, resulting in the viral promoter being more densely packed in chromatin []. (4) β-catenin also mediates self-renewal and cell proliferation of memory T cells through CBP, which may contribute to perpetuating the reservoir of latently infected cells [], (5) A source of β-catenin signaling are CD8+ T cells, which secrete Wnt proteins resulting in stimulation of the Wnt/β-catenin pathway in CD4+ T cells, which culminates in accumulation of β-catenin in the cytoplasm and translocation to the nucleus []. This may explain the observed role of CD8+ T cells in maintaining HIV latency. Notably, other cells may serve as a source of Wnt proteins and β-catenin pathway modulating factors.
